Prostate cancer stem-like cells in the development of antiandrogen resistance
Role of prostate cancer stem-like cells in the development of antiandrogen resistance. Prem Prakash Kushwaha, et al. Cancer Drug Resist. 2022;5(2):459-471. PMC9255247, F2

Signaling pathways regulating CSCs and the use of inhibitors in suppressing these pathways. These molecules thereof could be developed as potential therapeutics. The denotes in the figure are: Hedgehog signaling pathway (HH), notch intracellular domain (NICD), phosphorylation (P), smoothened (SMO), Wnt signaling pathways (Wnt), nuclear factor of kappa light polypeptide gene enhancer in B-cells inhibitor, alpha (IkBα), RELA Proto-Oncogene (RelA), Frizzled (FZD), casein kinase I (CKI), Axin (AXIN), APC Regulator of WNT Signaling Pathway (APC), Dishevelled (Dvl), Glycogen Synthase Kinase (GSK), IkappaB Kinase (IKK).

Automatic matches of the figure's words to Homo sapiens gene names (unchecked): APC, CTNNB1, RELA, SMO
